SETBP1: pathway-derived functional interactions
Reactome functional interaction network. Organism: Homo sapiens.

- SETBP1 is acted on by [expression control] EP300.